Organism: Geobacillus kaustophilus (strain HTA426)

Member: S-adenosylmethionine:tRNA ribosyltransferase-isomerase, gene queA (GK2588), UniProt Q5KWR3, EC 2.4.99.17
  7-aminomethyl-7-carbaguanosine(34) in tRNA + S-adenosyl-L-methionine = epoxyqueuosine(34) in tRNA + adenine + L-methionine + 2 H(+) [RHEA:32155]
  Location: Cytoplasm
  Evidence for the pathway: by sequence model
Member: NADPH-dependent 7-cyano-7-deazaguanine reductase, gene queF (GK0978), UniProt Q5L1B7, EC 1.7.1.13
  7-aminomethyl-7-carbaguanine + 2 NADP(+) = 7-cyano-7-carbaguanine + 2 NADPH + 3 H(+) [RHEA:13409]
  Regulation: Is totally inhibited by 4-aminobenzylcyanide in vitro.
  Location: Cytoplasm
  Function: Catalyzes the NADPH-dependent reduction of 7-cyano-7-deazaguanine (preQ0) to 7-aminomethyl-7-deazaguanine (preQ1), a late step in the queuosine pathway. Is highly specific for its natural substrate preQ0, since it cannot use various aliphatic, aromatic and heterocyclic nitriles, although it can reduce the substrate analog 5-cyanopyrrolo[2,3-d]pyrimidin-4-one with lesser efficiency.
  Evidence for the pathway: by sequence model
Member: Queuine tRNA-ribosyltransferase, gene tgt (GK2587), UniProt Q5KWR4, EC 2.4.2.29
  7-aminomethyl-7-carbaguanine + guanosine(34) in tRNA = 7-aminomethyl-7-carbaguanosine(34) in tRNA + guanine [RHEA:24104]
  Cofactors: Zn(2+)
  Evidence for the pathway: by sequence model

Pathway: tRNA-queuosine biosynthesis (trna modification) in Geobacillus kaustophilus (strain HTA426).
